CG9458, CG9458 gene product from transcript CG9458-RA (Drosophila melanogaster)
============================================================

Lipid-related gene in the LIPID MAPS Proteome Database (LMP008912). Gene ID 41214. UniProt Q9VH55.

Synonyms: CT26802; Dmel\CG9458
Map Location: 85E10-85E10
Catalytic Activity: A very-long-chain acyl-CoA + malonyl-CoA = CoA + a very-long-chain 3-oxoacyl-CoA + CO(2).
Similarity: Belongs to the ELO family.
GO function: fatty acid elongase activity (ISS)
GO process: fatty acid elongation (ISS)
GO component: integral component of membrane (IEA)
Domains: ELO family